Heme O biosynthesis in Hyphomonas neptunium (strain ATCC 15444)

Class: Porphyrin-containing compound metabolism

Sub-pathway: heme O from protoheme
Step 1 of 1: Protoheme IX farnesyltransferase, gene ctaB (HNE_1040), UniProt Q0C3D1, EC 2.5.1.141
  heme b + (2E,6E)-farnesyl diphosphate + H2O = Fe(II)-heme o + diphosphate [RHEA:28070]
  Location: Cell inner membrane; Multi-pass membrane protein
  Function: Converts heme B (protoheme IX) to heme O by substitution of the vinyl group on carbon 2 of heme B porphyrin ring with a hydroxyethyl farnesyl side group.
  Evidence for the pathway: by sequence model
